MNXR113082: S-methyl-5'-thioinosine:phosphate S-methyl-5-thio-alpha-D-ribosyl-transferase

Reaction: 5-(methylsulfanyl)-alpha-D-ribose 1-phosphate (MNXM1363840) + hypoxanthine (MNXM732487) = S-methyl-5'-thioinosine (MNXM2620) + phosphate (MNXM9)
Mass and charge balanced.
Compounds:
- 5-(methylsulfanyl)-alpha-D-ribose 1-phosphate (MNXM1363840; chebi:58533), C6H11O7PS, charge -2, SMILES CSC[C@H]1O[C@H](OP(=O)([O-])[O-])[C@H](O)[C@@H]1O
- hypoxanthine (MNXM732487; chebi:17368), C5H4N4O, charge 0, SMILES O=C1NC=NC2=C1NC=N2
- S-methyl-5'-thioinosine (MNXM2620; chebi:48595), C11H14N4O4S, charge 0, SMILES CSC[C@H]1O[C@@H](N2C=NC3=C2N=CN=C3O)[C@H](O)[C@@H]1O
- phosphate (MNXM9; chebi:43474), HO4P, charge -2, SMILES [H]OP(=O)([O-])[O-]
EC numbers: 2.4.2.44 (S-methyl-5'-thioinosine phosphorylase)

The same reaction in each source database:
- KEGG R09668 (S-methyl-5'-thioinosine:phosphate S-methyl-5-thio-alpha-D-ribosyl-transferase): 5'-S-Methyl-5'-thioinosine + Orthophosphate <=> Hypoxanthine + S-Methyl-5-thio-D-ribose 1-phosphate
- MetaCyc RXN-12241: S-methyl-5'-thioinosine + phosphate => hypoxanthine + S-methyl-5-thio-alpha-D-ribose 1-phosphate
- Rhea 30643: S-methyl-5'-thioinosine + phosphate = 5-(methylsulfanyl)-alpha-D-ribose 1-phosphate + hypoxanthine
- ModelSEED rxn16511 (S-methyl-5'-thioinosine:phosphate S-methyl-5-thio-alpha-D-ribosyl-transferase; MTI phosphorylase; MTIP; R09668; S-methyl-5'-thioinosine phosphorylase; methylthioinosine phosphorylase): Phosphate + 5'-S-Methyl-5'-thioinosine = HYXN + methylthioribose-1-phosphate
